RHEA:84595: (9Z,12Z,15Z)-octadecatrienoyl-CoA + oxidized [electron-transfer flavoprotein] + H(+) = (2E,9Z,12Z,15Z)-octadecatetraenoyl-CoA + reduced [electron-transfer flavoprotein]

Left side:
- (9Z,12Z,15Z)-octadecatrienoyl-CoA [α-linolenoyl-CoA(4−)]: CHEBI:74034; formula C39H60N7O17P3S, charge -4; SMILES CC/C=C\C/C=C\C/C=C\CCCCCCCC(=O)SCCNC(=O)CCNC(=O)[C@H](O)C(C)(C)COP(=O)([O-])OP(=O)([O-])OC[C@H]1O[C@@H](n2cnc3c(N)ncnc32)[C@H](O)[C@@H]1OP(=O)([O-])[O-]
- oxidized [electron-transfer flavoprotein]: GENERIC:10685; reactive part FAD (CHEBI:57692)
- H(+) [hydron]: CHEBI:15378; formula H, charge 1; SMILES [H+]
Right side:
- (2E,9Z,12Z,15Z)-octadecatetraenoyl-CoA [(2E,9Z,12Z,15Z)-octadecatetraenoyl-CoA(4−)]: CHEBI:233840; formula C39H58N7O17P3S, charge -4; SMILES CC/C=C\C/C=C\C/C=C\CCCCC/C=C/C(=O)SCCNC(=O)CCNC(=O)[C@H](O)C(C)(C)COP(=O)([O-])OP(=O)([O-])OC[C@H]1O[C@@H](n2cnc3c(N)ncnc32)[C@H](O)[C@@H]1OP(=O)([O-])[O-]
- reduced [electron-transfer flavoprotein]: GENERIC:10686; reactive part FADH2 (CHEBI:58307)
Reaction SMILES (left to right): CC/C=C\C/C=C\C/C=C\CCCCCCCC(=O)SCCNC(=O)CCNC(=O)[C@H](O)C(C)(C)COP(=O)([O-])OP(=O)([O-])OC[C@H]1O[C@@H](N2C=NC3=C2N=CN=C3N)[C@H](O)[C@@H]1OP(=O)([O-])[O-].CC1=CC2=C(C=C1C)N(C[C@H](O)[C@H](O)[C@H](O)COP(=O)([O-])OP(=O)([O-])OC[C@H]1O[C@@H](N3C=NC4=C3N=CN=C4N)[C@H](O)[C@@H]1O)C1=NC(=O)[N-]C(=O)C1=N2.[H+]>>CC/C=C\C/C=C\C/C=C\CCCCC/C=C/C(=O)SCCNC(=O)CCNC(=O)[C@H](O)C(C)(C)COP(=O)([O-])OP(=O)([O-])OC[C@H]1O[C@@H](N2C=NC3=C2N=CN=C3N)[C@H](O)[C@@H]1OP(=O)([O-])[O-].CC1=CC2=C(C=C1C)N(C[C@H](O)[C@H](O)[C@H](O)COP(=O)([O-])OP(=O)([O-])OC[C@H]1O[C@@H](N3C=NC4=C3N=CN=C4N)[C@H](O)[C@@H]1O)C1=C(N2)C(=O)NC(=O)N1
Status: preliminary, chemically balanced.
Gene Ontology function: GO:0004466 long-chain fatty acyl-CoA dehydrogenase activity
Comment: Inferred from experimental evidence in parent RHEA:17721.
Specific form of: a long-chain 2,3-saturated fatty acyl-CoA + oxidized [electron-transfer flavoprotein] + H(+) = a long-chain (2E)-enoyl-CoA + reduced [electron-transfer flavoprotein] (RHEA:17721)

Enzymes curated in Swiss-Prot (13 proteins, 6 organisms):
- Bos taurus (Bovine): ACADVL, Very long-chain specific acyl-CoA dehydrogenase, mitochondrial (P48818; physiological direction left-to-right; by similarity)
- Homo sapiens (Human): ACADL, Long-chain specific acyl-CoA dehydrogenase, mitochondrial (P28330; physiological direction left-to-right; curator inference; PMID:17564966); ACADVL, Very long-chain acyl-CoA dehydrogenase, mitochondrial (P49748; physiological direction left-to-right; curator inference; PMID:17564966); ACAD9, Complex I assembly factor ACAD9, mitochondrial (Q9H845; physiological direction left-to-right; curator inference; PMID:16020546, PMID:17564966)
- Macaca fascicularis (Crab-eating macaque) (Cynomolgus monkey): ACADL, Long-chain specific acyl-CoA dehydrogenase, mitochondrial (Q60HI0; physiological direction left-to-right; by similarity); ACADVL, Very long-chain specific acyl-CoA dehydrogenase, mitochondrial (Q8HXY7; physiological direction left-to-right; by similarity)
- Mus musculus (Mouse): Acadvl, Very long-chain specific acyl-CoA dehydrogenase, mitochondrial (P50544; physiological direction left-to-right; by similarity); Acadl, Long-chain specific acyl-CoA dehydrogenase, mitochondrial (P51174; physiological direction left-to-right; by similarity); Acad9, Complex I assembly factor ACAD9, mitochondrial (Q8JZN5; physiological direction left-to-right; by similarity)
- Rattus norvegicus (Rat): Acad9, Complex I assembly factor ACAD9, mitochondrial (B1WC61; physiological direction left-to-right; by similarity); Acadl, Long-chain specific acyl-CoA dehydrogenase, mitochondrial (P15650; physiological direction left-to-right; by similarity); Acadvl, Very long-chain specific acyl-CoA dehydrogenase, mitochondrial (P45953; physiological direction left-to-right; by similarity)
- Sus scrofa (Pig): ACADL, Long-chain specific acyl-CoA dehydrogenase, mitochondrial (P79274; physiological direction left-to-right; by similarity)
